Organism: Homo sapiens

Complexes listed under this subunit:
HT_SC_Cluster176: ATP5PD, ATP5F1C, [this subunit] [Compleat]
ATP5F1B x3, ATP5F1A x3, ATP5F1C, [this subunit] [PDB; PDB:8h9p, PDB:8h9i]
ATP5F1B x3, ATP5F1A x3, ATP5F1C, [this subunit], ATP5IF1 [PDB; PDB:8h9l, PDB:8h9e]
ATP synthase: ATP5PD, ATP5MG, MT-ATP8, ATP5MC1, ATP5F1B, ATP5PF, ATP5PB, ATP5F1A, ATP5F1D, ATP5F1C, [this subunit], ATP5ME, ATP5IF1 [SIGNOR]
ATP5PD, ATP5MG, MT-ATP6, MT-ATP8, ATP5MC1 x8, ATP5F1B x3, ATP5PF, ATP5PB, ATP5F1A x3, ATP5F1D, ATP5F1C, [this subunit], ATP5MF, ATP5MJ, ATP5F1E, ATP5ME [PDB; PDB:8h9t, PDB:8h9v]
HT_DM_Cluster25: ELOVL7, TSPAN6, PRAF2, RTN2, ARL6IP5, ATP5MG, RTN3, CD63, ATP5PB, ATP5F1A, ATP5F1D, [this subunit], ATP5MF, ATP5ME, RTN1, ATP5MGL, ELOVL1, RTN4 [Compleat; PMID 22036573]
ATP5PD, ATP5MG, MT-ATP6, MT-ATP8, ATP5MC1 x8, ATP5F1B x3, ATP5PF, ATP5PB, ATP5F1A x3, ATP5F1D, ATP5F1C, [this subunit], ATP5MF, ATP5MJ, ATP5F1E, ATP5ME, ATP5IF1 [PDB; PDB:8h9s, PDB:8h9u, PDB:8ki3]
F0/F1 ATP synthase (complex V): ATP5PD, ATP5MG, MT-ATP6, MT-ATP8, ATP5MC1, ATP5F1B, ATP5PB, ATP5F1A, ATP5F1D, ATP5F1C, [this subunit], ATP5MC3, ATP5F1E, ATP5MC2, RASSF1, ATP5IF1 [Compleat; PMID 9857174]
F1F0-ATP synthase, mitochondrial: ATP5PD, ATP5MG, MT-ATP6, MT-ATP8, ATP5MC1, ATP5F1B, ATP5PF, ATP5PB, ATP5F1A, ATP5F1D, ATP5F1C, [this subunit], ATP5MF, ATP5F1E, ATP5ME, ATP5IF1 [CORUM, Compleat; PMID 12110673]
mitochondrial proton-transporting ATP synthase complex: ATP5PD, ATP5MG, ATP5MC1, ATP5F1B, ATP5PF, ATP5PB, ATP5F1A, ATP5F1D, ATP5F1C, [this subunit], ATP5MC3, ATP5MF, ATP5F1E, ATP5ME, ATP5MC2, ATP5IF1 [Compleat; PMID 1531933, 11959398, 7698763, 8328972, 12110673, 7490082]
Mitochondrial proton-transporting ATP synthase complex: ATP5PD, ATP5MG, MT-ATP6, MT-ATP8, ATP5MC1, ATP5F1B x3, ATP5PF, ATP5PB, ATP5F1A x3, ATP5F1D, ATP5F1C, [this subunit], ATP5MC3, ATP5MF, ATP5MJ, ATP5F1E, ATP5ME, ATP5MC2, ATP5F1EP2, ATP5MGL, ATP5MK [ComplexPortal; PMID 25938092, 26297831, 14755292]

Subunit: ATP5PO